Curated chemical-gene interactions, Comparative Toxicogenomics Database
Organism: Homo sapiens

The compound results in increased expression of mRNA:
- ADM, AKIRIN2, ARG2, ATF2, ATF3, BABAM2, CCN1, DHRS2, DNAJB4, F2RL1, FOSB, GCLM, HNRNPLL, HSPA6, IRF2BP2, KLF10, MAFF, PAK2, PEG10, PMAIP1, PTP4A1, RLIM, RYBP, TAF4B, TICAM2, TIGD2, TNFRSF10A, TRIB1, TRIM27, ZNF140, ZNF26, ZNF567, ZNF670, ZXDB (PMID 23999411)
- BTG1, CCR7, CD86, CIDEC, CREM, CXCR4, CYTIP, DNAJB6, EHHADH, FCGR2B, GTF2B, HLA-B, IER3, IFRD1, IGFBP6, KLF6, MAFK, NAMPT, NINJ1, NR3C1, NUP88, OTUD1, PDE4D, PHLDA1, PLAT, RGS1, RPL27A, SAT1, SLC2A3, SLC7A5, SNX9, STX11, TGIF1, TXNRD1 (PMID 17374397)
- CCL2, CCL3, CCL4 (PMID 15585374)
- CXCL8, IL1A (PMID 12781210)
- HMOX1 (PMID 26244607)
- IL1B (PMID 33715048)

The compound results in decreased expression of mRNA:
- ABCA6, ABHD10, ARHGAP17, AZIN1, BCLAF1, BUB1, CA2, CCL2, CCR2, CD36, CDH8, CERKL, CISD1, CMPK2, CPNE3, CTSC, DCTPP1, DKC1, DLGAP5, DPYD, DSE, EGR2, EMB, F13A1, FBXO9, FERRY3, FGL2, HNRNPA3, IDI1, IFIT2, KCNJ2, KIF23, MAGEF1, MCTS1, MPO, MRPL35, MRPS6, MYB, MYC, NREP, PAICS, PSMA5, PTGER3, PYHIN1, RAB32, RBM17, RBPJ, S100B, SEPTIN11, SERBP1, SLAMF8, SMC1A, SRP72, STAT1, ZFP36L1, ZFYVE26, ZMYM3 (PMID 17374397)

The compound results in increased secretion of protein:
- CXCL8 (PMID 12781210)
- IL1B (PMID 33715048)
- IL6 (PMID 17763283)

The compound results in increased expression of protein:
- CD86 (PMID 24136171)
- IL18 (PMID 23063874)

The compound results in increased activity of promoter:
- AKR1C2 (PMID 21195160)

The compound results in decreased expression of protein:
- CXCL8 (PMID 8006454)

The compound affects the secretion of protein:
- IL1A (PMID 12781210)

Effects on cell and tissue processes:
- the compound results in decreased cell population proliferation, in Epidermis (PMID 12781210)
- the compound results in increased keratinocyte activation, in Keratinocytes, Cell Line (PMID 26796489)
- the compound results in increased positive regulation of transcription from RNA polymerase II promoter in response to oxidative stress, in Keratinocytes, Cell Line (PMID 26796489, 32335162)

Compound: Oxazolone (MeSH D010081)
